Pathway figure: MetaCore-generated pathway showing differentially expressed genes involved in ATP metabolism
Paper: Molecular Pathway Analysis Indicates a Distinct Metabolic Phenotype in Women With Right-Sided Colon Cancer. Yazhi Sun, et al. Transl Oncol. 2020 Jan;13(1):42-56. PMC6883319, Figure 7
Text mining of the figure suggests these Homo sapiens genes: ENPP2, ENPP3, BST1, COASY, PAPSS1, PAPSS2, FHIT, PDE10A, AK3, AK2, AK5, PDE4B, PDE1C, PDE4C, PDE7B, PDE4D

Caption: MetaCore-generated pathway showing differentially expressed genes involved in ATP metabolism. Experimental data from all three GSE data sets are linked to and visualized on the maps as thermometer-like figures. Upward thermometers have red color and indicate upregulated signals and downward (blue) ones indicate downregulated expression levels of the genes. Annotations are listed in supplemental materials.
